Endoglin inhibition leads to intussusceptive angiogenesis via activation of factors related to COUP-TFII signaling pathway
Endoglin inhibition leads to intussusceptive angiogenesis via activation of factors related to COUP-TFII signaling pathway. Ruslan Hlushchuk, et al. PLoS One. 2017;12(8):e0182813. PMC5578572, Fig 8

. Proposed model for interaction between ENG, NOTCH and COUPTF II.

Candidate Homo sapiens genes, from OCR of the figure and alias matching: TGFB3, NOTCH3, NOTCH2, NR2F2, TGFB2, NOTCH4, SMAD6, TGFB1, NOTCH1
